Reaction: GDP (MNXM1103287) + IV2Fuc-Lc4Cer (MNXM730679) = Lc4Cer (MNXM728042) + GDP-L-fucose (MNXM731357)
Not balanced or not checked.
Compounds:
- GDP (MNXM1103287; keggG:G10620)
- IV2Fuc-Lc4Cer (MNXM730679; keggG:G00044)
- Lc4Cer (MNXM728042; keggG:G00037)
- GDP-L-fucose (MNXM731357; keggG:G10615)

The same reaction in each source database:
- KEGG: GDP-L-fucose + Lc4Cer <=> GDP + IV2Fuc-Lc4Cer

Names: type 1 galactoside alpha-(1,2)-fucosyltransferase
EC numbers: 2.4.1.69 (type 1 galactoside alpha-(1,2)-fucosyltransferase)
Source identifiers: KEGG R06156
MetaNetX MNXR148868
